MNXR162383: Photosystem I

Reaction: Photons with 700nm wavelength [side 1] + PSI reaction center P700 [side 1] + an oxidized ferredoxin [iron-sulfur] cluster [side 2] = Positive charged reaction centre of the Photosystem I [side 1] + a reduced ferredoxin [iron-sulfur] cluster [side 2]
Not balanced or not checked. Transport between compartments.
Compounds:
- Photons with 700nm wavelength (MNXM1092939; biggM:e700)
- PSI reaction center P700 (MNXM1093511; biggM:p700)
- an oxidized ferredoxin [iron-sulfur] cluster (MNXM178; metacycM:Oxidized-ferredoxins), Fe2S2*8, charge 2, SMILES [*][*][Fe+3]1([*][*])[S-2][Fe+3]([*][*])([*][*])[S-2]1
- Positive charged reaction centre of the Photosystem I (MNXM1093513; biggM:p700p)
- a reduced ferredoxin [iron-sulfur] cluster (MNXM169; metacycM:Reduced-ferredoxins), Fe2S2*8, charge 1, SMILES [*][*][Fe+2]1([*][*])[S-2][Fe+3]([*][*])([*][*])[S-2]1

The same reaction in each source database:
- BiGG PSIa (Photosystem I): Reduced ferredoxin [cytosol] + Positive charged reaction centre of the Photosystem I [u] = Oxidized ferredoxin [cytosol] + Photons with 700nm wavelength [u] + PSI reaction center P700 [u]
